Protoporphyrin-IX biosynthesis in Acidobacterium capsulatum (strain ATCC 51196 / DSM 11244 / BCRC 80197 / JCM 7670 / NBRC 15755 / NCIMB 13165 / 161)

Class: Porphyrin-containing compound metabolism

Sub-pathway: 5-aminolevulinate from L-glutamyl-tRNA(Glu)
Step 2 of 2: Glutamate-1-semialdehyde 2,1-aminomutase, gene hemL (ACP_2074), UniProt C1F911, EC 5.4.3.8
  (S)-4-amino-5-oxopentanoate = 5-aminolevulinate [RHEA:14265]
  Cofactors: pyridoxal 5'-phosphate
  Location: Cytoplasm
  Evidence for the pathway: by sequence model
